A compound

## Properties
- Formula: C12H22O4
- Exact mass: 230.1518
- Mol weight: 230.3007

## Classification
- Pesticides > Obsolete pesticides > Others > Insect repellents

This compound is Dibutyl succinate.
KEGG compound C19143

## Cross-references
- CAS: 141-03-7
- PubChem: 124489815
- ChEBI: 82263
